CHEK1 (CHK1 checkpoint homolog (S. pombe))
Signalling relations curated in SPIKE. Organism: Homo sapiens.

Member of: CHEK/1/2 (family)
Upstream: E2F4 activates (+) CHEK1 by transcription regulation. CDTYPE:UNKNOWN_TRANSITION
CELLDESIGNER_TYPE: TRANSCRIPTIONGenerated from Curie catalysis cre1106 and reaction (re1106) [Calzone 2008, PMID 18319725]
Upstream: CDK5RAP3 inhibits (-) CHEK1 by physical interaction [Jiang 2009, PMID 19223857]
Upstream: CLSPN activates (+) CHEK1 [Yang 2008, PMID 18451105] [Kumagai 2004, PMID 15371427] [Chini 2004, PMID 15279790]
Upstream: CSNK2B activates (+) CHEK1 by physical interaction [Guerra 2003, PMID 12902976]
Upstream: CLSPN activates (+) the regulation of CHEK1 by ATR by physical interaction, acting on CHEK1 [Kumagai 2004, PMID 15371427]
Upstream: PPM1D inhibits (-) CHEK1 by dephosphorylation [Lu 2005, PMID 15870257]
Upstream: ATR activates (+) CHEK1 by phosphorylation [Takai 2000, PMID 10859163] [Chini 2003, PMID 12766152] [S?rensen 2004, PMID 15190204] [Liu 2000, PMID 10859164] [Zhao 2001, PMID 11390642] [Smits 2006, PMID 16360315] [Chen 2004, PMID 15279789] [Kumagai 2000, PMID 11090622] [Uto 2004, PMID 15272308] [Bartek 2003, PMID 12781359] [Myers 2006, PMID 16431910]
Upstream: E2F1 activates (+) CHEK1 by transcription regulation [Yang 2008, PMID 18660752]
Upstream: ATM activates (+) CHEK1 by phosphorylation. At the beginning of this reaction, 1 molecule of 'ATP', and 1 molecule of 'Chk1' are present. At the end of this reaction, 1 molecule of 'phospho-Chk1', and 1 molecule of 'ADP' are present.

This reaction takes place in the 'nucleus' and  is mediated by the 'kinase activity' of 'phospho-ATM (Ser 1981)'.
Generated from Reactome catalysis kinase_activity_of_phospho_ATM__Ser_1981___nucleoplasm_2 and reaction Phosphorylation and activation of CHK1 by ATM(Phosphorylation_and_activation_of_CHK1_by_ATM) [Kastan 2000, PMID 11252893] [Matsuoka 2007, PMID 17525332]
Downstream: CHEK1 activates (+) WEE1 by phosphorylation. Phosphorylation of Wee1 by Chk1 stimulates Wee1 kinase activity.Generated from Reactome catalysis kinase_activity_of_Chk1__nucleoplasm_2 and reaction Phosphorylation of Wee1 kinase by Chk1(Phosphorylation_of_Wee1_kinase_by_Chk1) [Coleman 1993, PMID 7681363] [Watanabe 2004, PMID 15070733] [Mizuarai 2009, PMID 19500427] [Parker 1993, PMID 8515817]
Downstream: CHEK1 inhibits (-) CDC25B by phosphorylation [Schmitt 2006, PMID 17003105] [Niida 2006, PMID 16314342]
Downstream: CHEK1 activates (+) CDC25C by phosphorylation. Miss-interpretation! The result of the phoshrylation is inhibition and not promotion! ARNON 

Phosphorylation of Cdc25C at Ser 216 results in both the inhibition of Cdc25C 
phosphatase activity and the creation of a 14-3-3 docking site (Peng et al. 1997).Generated from Reactome catalysis kinase_activity_of_Chk1__nucleoplasm_1 and reaction Phosphorylation of Cdc25C at Ser 216 by Chk1(Phosphorylation_of_Cdc25C_at_Ser_216_by_Chk1) [Peng 1997, PMID 9278512] [Matsuoka 1998, PMID 9836640] [Katich 2001, PMID 11313986] [Blasina 1999, PMID 9889122]
Downstream: CHEK1 activates (+) RAD51 by phosphorylation. promotes homologous recombination [Branzei 2008, PMID 18285803]
Downstream: CHEK1 activates (+) TP53 by phosphorylation. PMID: 15024084PMID: 15140942 Generated from Curie catalysis re135_c_s392 and reaction (re135) [Craig 2003, PMID 12897801] [Bartek 2003, PMID 12781359] [Calzone 2008, PMID 18319725]
Downstream: CHEK1 inhibits (-) CDC25A by phosphorylation [Jin 2008, PMID 18480045] [Donzelli 2004, PMID 14752276]
Downstream: CHEK1 activates (+) the regulation of PCNA by RAD18-UBE2B by physical interaction, acting on UBE2B [Yang 2009, PMID 19158510] [Dai 2010, PMID 20068082]
Downstream: CHEK1 inhibits (-) TLK1 by phosphorylation [Dai 2010, PMID 20068082] [Groth 2003, PMID 12660173] [Krause 2003, PMID 12955071]
Downstream: CHEK1 inhibits (-) TLK2 by phosphorylation [Dai 2010, PMID 20068082] [Groth 2003, PMID 12660173]
Downstream: CHEK1 activates (+) CLSPN by physical interaction [Yang 2008, PMID 18451105]
Downstream: CHEK1 inhibits (-) H3 by phosphorylation, acting on H3C7 [Yang 2008, PMID 18451105] [Dai 2010, PMID 20068082] [Shimada 2008, PMID 18243098]
Downstream: CHEK1 activates (+) PTTG1 by phosphorylation. Stabilization against the APC-Cdcd20 ubiqitination and the later degradetion - Arnon [Gutierrez 2006, PMID 16647857]
Downstream: CHEK1 inhibits (-) CDC25C by phosphorylation. Ser 216 [Graves PR 2000, PMID 10681541]
Downstream: CHEK1 activates (+) FANCE by phosphorylation [Wang 2007, PMID 17296736]
Downstream: CHEK1 activates (+) FANCD2 by phosphorylation [Zhi 2009, PMID 19861535]
Interacts with: TIMELESS (IP) [PMID 15798197]; AATF (Y2H) [PMID 17145710, 17157788]; BRCA1 (IP) [PMID 11836499]; CHUK (IP) [PMID 17962807]; HSP90AB1 (Y2H) [PMID 16330544, 17145710, 18820127]; RB1 [PMID 17380128]; CSNK2B (Y2H) [PMID 15225637, 15940255]; MDM4 [PMID 16511572]; CDC25C (Y2H) [PMID 17145710]; CUL1 (IP) [PMID 17290223]; TP53 (IP) [PMID 16511572, 16713569]